LncRNAs and IgA nephropathy: underlying molecular pathways and clinical applications
LncRNAs and IgA nephropathy: underlying molecular pathways and clinical applications. Mina Alimohammadi, et al. Clin Exp Med. 2025 May 6;25(1). PMC12055897, F1

The role of lncRNAs in the PI3K/AKT/mTOR pathway activation

Possible Homo sapiens genes, matched automatically to the figure's text: AKT1, AKT2, AKT3, MTOR, PIK3CA, PIK3CB, PIK3CD, PIK3CG, PIK3R3, PIK3R4, PIK3R5, PIK3R6, PIK3R1, PIK3R2, PTEN
